# Probable cation-transporting ATPase 13A1 (gene ATP13A1, UniProt Q9HD20, HMDBP11620, locus 19p13.11)

Organism: Homo sapiens
EC: 7.4.2.-

## Associated metabolites
Adenosine triphosphate; Water; ADP; Phosphate

## Gene Ontology
Biological process: cation transport; ATP catabolic process
Cellular component: integral to membrane
Molecular function: metal ion binding; ATPase activity, coupled to transmembrane movement of ions, phosphorylative mechanism; ATP binding